EC 2.5.1.18: glutathione transferase (BRENDA) (part 27 of 27)

Protein in Laeonereis acuta: studied in [Dobritzsch 2020]
Substrates and products in Laeonereis acuta: glutathione + 1-chloro-2,4-dinitrobenzene -> chloride + 2,4-dinitrophenyl-glutathione [Dobritzsch 2020]
Inhibitors (-) in Laeonereis acuta: As3+ (48% inhibition at 0.5 mg/l) [Dobritzsch 2020]
Localisation in Laeonereis acuta: cytosol [Dobritzsch 2020]
Names used in Laeonereis acuta: glutathione S-transferase [Dobritzsch 2020]; GST [Dobritzsch 2020]

Protein in Lemna minor: studied in [Dobritzsch 2020]
Substrates and products in Lemna minor: glutathione + 1-chloro-2,4-dinitrobenzene -> chloride + 2,4-dinitrophenyl-glutathione [Dobritzsch 2020]
Inhibitors (-) in Lemna minor: Cu2+ (about 40% inhibition at 0.005 mM) [Dobritzsch 2020]
Localisation in Lemna minor: cytosol [Dobritzsch 2020]
Names used in Lemna minor: glutathione S-transferase [Dobritzsch 2020]; GST [Dobritzsch 2020]

Protein in Oreochromis mossambicus: studied in [Dobritzsch 2020]
Substrates and products in Oreochromis mossambicus: glutathione + 1-chloro-2,4-dinitrobenzene -> chloride + 2,4-dinitrophenyl-glutathione [Dobritzsch 2020]
Inhibitors (-) in Oreochromis mossambicus: SeO32- (20% inhibition at 0.1 mg/l) [Dobritzsch 2020]
Localisation in Oreochromis mossambicus: cytosol [Dobritzsch 2020]
Names used in Oreochromis mossambicus: glutathione S-transferase [Dobritzsch 2020]; GST [Dobritzsch 2020]

Protein in Pelophylax ridibundus: studied in [Dobritzsch 2020]
Substrates and products in Pelophylax ridibundus: glutathione + 1-chloro-2,4-dinitrobenzene -> chloride + 2,4-dinitrophenyl-glutathione [Dobritzsch 2020]
Inhibitors (-) in Pelophylax ridibundus: Cr6+ (58% inhibition at 10 mg/l) [Dobritzsch 2020]
Localisation in Pelophylax ridibundus: cytosol [Dobritzsch 2020]
Names used in Pelophylax ridibundus: glutathione S-transferase [Dobritzsch 2020]; GST [Dobritzsch 2020]

Protein in Pleuronectes platessa: studied in [Dobritzsch 2020]
Substrates and products in Pleuronectes platessa: glutathione + 1-chloro-2,4-dinitrobenzene -> chloride + 2,4-dinitrophenyl-glutathione [Dobritzsch 2020]
Inhibitors (-) in Pleuronectes platessa: Cd2+ (90% inhibition at 1 mg/kg) [Dobritzsch 2020]
Localisation in Pleuronectes platessa: cytosol [Dobritzsch 2020]
Names used in Pleuronectes platessa: glutathione S-transferase [Dobritzsch 2020]; GST [Dobritzsch 2020]

Protein in Populus sp.: studied in [Dobritzsch 2020]
Substrates and products in Populus sp.: glutathione + 1-chloro-2,4-dinitrobenzene -> chloride + 2,4-dinitrophenyl-glutathione [Dobritzsch 2020]
Inhibitors (-) in Populus sp.: Zn2+ [Dobritzsch 2020]
Localisation in Populus sp.: cytosol [Dobritzsch 2020]
Names used in Populus sp.: glutathione S-transferase [Dobritzsch 2020]; GST [Dobritzsch 2020]

Protein in Salvelinus alpinus: studied in [Dobritzsch 2020]
Substrates and products in Salvelinus alpinus: glutathione + 1-chloro-2,4-dinitrobenzene -> chloride + 2,4-dinitrophenyl-glutathione [Dobritzsch 2020]
Inhibitors (-) in Salvelinus alpinus: tributyltin (70% inhibition at 0.3 mg/kg) [Dobritzsch 2020]
Localisation in Salvelinus alpinus: cytosol [Dobritzsch 2020]
Names used in Salvelinus alpinus: glutathione S-transferase [Dobritzsch 2020]; GST [Dobritzsch 2020]

Protein in Petromyzon marinus: studied in [Novoa-Valinas 2004]
Substrates and products in Petromyzon marinus: 1,2-dichloro-4-nitrobenzene + GSH -> ? [Novoa-Valinas 2004]; 1-chloro-2,4-dinitrobenzene + GSH -> 1-glutathionyl-2,4-dinitrobenzene + HCl [Novoa-Valinas 2004]; ethacrynic acid + GSH -> ? [Novoa-Valinas 2004]
Source tissue in Petromyzon marinus: liver [Novoa-Valinas 2004]

Protein in Medicago sativa: alfalfa [Edwards 1996]
Substrates and products in Medicago sativa: glutathione + 1-chloro-2,4-dinitrobenzene -> S-2,4-dinitrophenylglutathione + HCl [Edwards 1996]; glutathione + cumene hydroperoxide -> ? [Edwards 1996]; glutathione + fluorodifen -> 4-nitrophenol + 2-nitro-4-trifluoromethylphenol-glutathione [Edwards 1996]

Protein in Trifolium repens: white clover [Edwards 1996]
Substrates and products in Trifolium repens: glutathione + 1-chloro-2,4-dinitrobenzene -> S-2,4-dinitrophenylglutathione + HCl [Edwards 1996]; glutathione + cumene hydroperoxide -> ? [Edwards 1996]; glutathione + fluorodifen -> 4-nitrophenol + 2-nitro-4-trifluoromethylphenol-glutathione [Edwards 1996]

Protein in Micropterus salmoides: studied in [Doi 2004]
Natural substrates and products in Micropterus salmoides: detoxification protein protects against oxidative damage in certain aquatic organisms [Doi 2004]
Source tissue in Micropterus salmoides: liver [Doi 2004]
Cloning in Micropterus salmoides: expression in Escherichia coli [Doi 2004]

Protein in Periplaneta americana: studied in [Huang 2006]
Purification in Periplaneta americana: native enzyme by glutathione affinity chromatography [Huang 2006]
Names used in Periplaneta americana: glutathione S-transferase [Huang 2006]; GST [Huang 2006]

Protein in Mus musculus CD1: CD1 mice [Cannady 2006]
Substrates and products in Mus musculus CD1: glutathione + 1-chloro-2,4-dinitrobenzene -> chloride + 2,4-dinitrophenyl-glutathione [Cannady 2006]; glutathione + cryptophycin 52 -> ? (conjugation with the R-stereoisomer) [Cannady 2006]; glutathione + cryptophycin 53 -> ? (conjugation with the S-stereoisomer) [Cannady 2006]

Protein in Agrobacterium tumefaciens C58 / ATCC 33970: gene Atu3701 encoding an eta class GST, i.e. AtuGSTH1-1 [Skopelitou 2012]
Substrates and products in Agrobacterium tumefaciens C58 / ATCC 33970: 1-chloro-2,4-dinitrobenzene + glutathione -> S-(2,4-dinitrophenyl)glutathione + HCl [Skopelitou 2012]; 2-hydroxyethyl disulfide + glutathione -> ? [Skopelitou 2012]; AtuGSTH1-1 exhibits significant transferase activity against the common substrates aryl halides, as well as very high peroxidase activity towards organic hydroperoxides [Skopelitou 2012]

Protein in Natrialba magadii ATCC 43099: Nmag_1170 (D3SS28) [Di Matteo 2019]
Substrates and products in Natrialba magadii ATCC 43099: glutathione + 1-chloro-2,4-dinitrobenzene -> chloride + 2,4-dinitrophenyl-glutathione [Di Matteo 2019]; glutathione + ethacrynic acid -> ? [Di Matteo 2019]; no thioltransferase activity with dehydroascorbic acid and 2-hydroxyethyldisulfide [Di Matteo 2019]

Protein in Phaseolus coccineus: runner bean [Edwards 1996]
Substrates and products in Phaseolus coccineus: glutathione + 1-chloro-2,4-dinitrobenzene -> S-2,4-dinitrophenylglutathione + HCl [Edwards 1996]; glutathione + fluorodifen -> 4-nitrophenol + 2-nitro-4-trifluoromethylphenol-glutathione [Edwards 1996]

Protein in Cucurbita maxima: pumpkin [Fujita 1996]
Substrates and products in Cucurbita maxima: glutathione + 1-chloro-2,4-dinitrobenzene -> S-2,4-dinitrophenylglutathione + HCl [Fujita 1996]
Specific activity in Cucurbita maxima: 0.323 µmol/min/mg [Fujita 1996]

Protein in Ilex sp.: squid [Stevens 1998]
Inhibitors (-) in Ilex sp.: Urea (25% inactivation at 0.7 M) [Stevens 1998]
Subunits in Ilex sp.: dimer [Stevens 1998]

Protein in Schistosoma haematobium: P30114 [Johnson 2003]
Crystal structure in Schistosoma haematobium: structures of the GSH-free enzyme, as well as the partially (approximately 40%) and almost fully (approximately 80%) GSH-saturated enzyme [Johnson 2003]
Application in Schistosoma haematobium: medicine (the enzyme is a promising vaccine candidate against schistosomiasis) [Johnson 2003]

Protein in Bemisia tabaci SUD-S: and strain GER-01 [Rauch 2004]
Substrates and products in Bemisia tabaci SUD-S: 1-chloro-2,4-dinitrobenzene + GSH -> 1-glutathionyl-2,4-dinitrobenzene + HCl [Rauch 2004]; monochlorobimane + GSH -> ? [Rauch 2004]

Protein in Enterobacter cloacae CIP 6085: CIP 6085 [Piccolomini 1989]
Natural substrates and products in Enterobacter cloacae CIP 6085: bacterial enzyme represents a defence against the effects of antibiotics [Piccolomini 1989]
Substrates and products in Enterobacter cloacae CIP 6085: 1-chloro-2,4-dinitrobenzene + GSH -> S-(2,4-dinitrophenyl)glutathione + HCl [Piccolomini 1989]

Protein in Proteus mirabilis AF 2924: AF 2924 [Piccolomini 1989]
Natural substrates and products in Proteus mirabilis AF 2924: bacterial enzyme represents a defence against the effects of antibiotics [Piccolomini 1989]
Substrates and products in Proteus mirabilis AF 2924: 1-chloro-2,4-dinitrobenzene + GSH -> S-(2,4-dinitrophenyl)glutathione + HCl [Piccolomini 1989]

Protein in Proteus vulgaris ATCC 8427: ATCC8427 [Piccolomini 1989]
Natural substrates and products in Proteus vulgaris ATCC 8427: bacterial enzyme represents a defence against the effects of antibiotics [Piccolomini 1989]
Substrates and products in Proteus vulgaris ATCC 8427: 1-chloro-2,4-dinitrobenzene + GSH -> S-(2,4-dinitrophenyl)glutathione + HCl [Piccolomini 1989]

Protein in Serratia marcescens CIP 6755: CIP 6755 [Piccolomini 1989]
Natural substrates and products in Serratia marcescens CIP 6755: bacterial enzyme represents a defence against the effects of antibiotics [Piccolomini 1989]
Substrates and products in Serratia marcescens CIP 6755: 1-chloro-2,4-dinitrobenzene + GSH -> ? [Piccolomini 1989]

Protein in Mus musculus BALB/c: Balb/c mice [Wojtkowiak 2007]
Natural substrates and products in Mus musculus BALB/c: infection of skeletal muscle with Trichinella spiralis affects the Km of the enzyme due to alterations of the enzyme's quarternary structure, overview [Wojtkowiak 2007]
Substrates and products in Mus musculus BALB/c: glutathione + 1-chloro-2,4-dinitrobenzene -> chloride + 2,4-dinitrophenyl-glutathione [Wojtkowiak 2007]

Protein in Alternaria brassicicola Abra43: studied in [Calmes 2015]
Substrates and products in Alternaria brassicicola Abra43: 1-chloro-2,4-dinitrobenzene + glutathione -> S-(2,4-dinitrophenyl)glutathione + HCl [Calmes 2015]; isoforms GTT1.2, GSTO1, and Ure2pB1 show no activity with allyl-isothiocyanate,, benzyl-isothiocyanate, or phenylethyl-isothiocyanate [Calmes 2015]

Protein in Sarcoptes scabiei ssGST3: Q5ISV1 (ssGST3) [Pettersson 2005]
Substrates and products in Sarcoptes scabiei ssGST3: 1-chloro-2,4-dinitrobenzene + GSH -> S-(2,4-dinitrophenyl)glutathione + HCl [Pettersson 2005]

Protein in Haloarcula hispanica ATCC 33960: studied in [Oztetik 2014]
Substrates and products in Haloarcula hispanica ATCC 33960: 1-chloro-2,4-dinitrobenzene + glutathione -> S-(2,4-dinitrophenyl)glutathione + HCl [Oztetik 2014]

Protein in Novosphingobium aromaticivorans DSM 12444: Saro_2873 (Q2G4B4), Saro_2872 (Q2G4B5) (subunits BaeA and BaeB) [Kontur 2019]
Substrates and products in Novosphingobium aromaticivorans DSM 12444: glutathione + beta-(2-methoxyphenoxy)-gamma-hydroxypropiovanillone -> beta-(S)-hydroxypropiovanillonyl-glutathione + guaiacol (the enzyme stereospecifically cleaves the beta(R)-aryl ether bond of the di-aromatic compound beta-(2-methoxyphenoxy)-gamma-hydroxypropiovanillone) [Kontur 2019]

Protein in Rhodotorula mucilaginosa AN5: studied in [Shi 2020]
Substrates and products in Rhodotorula mucilaginosa AN5: glutathione + 1-chloro-2,4-dinitrobenzene -> chloride + 2,4-dinitrophenyl-glutathione [Shi 2020]

Protein in Rattus norvegicus Sprague-Dawley: studied in [Imaizumi 2011]

Protein in Lactiplantibacillus plantarum KU720558: studied in [Al-Madboly 2020]

References:
[Edwards 1996] Edwards, R. Characterization of glutathione transferases and glutathione peroxidases in pea (Pisum sativum) (1996), Physiol. Plant., 98, 594-604.
[Fujita 1996] Fujita, M.; Adachi, Y. Effects of chemical structure of 2,4-dichlorophenoxyacetic acid derivatives on the accumulation of glutathione S-transferases in cultured pumpkin cells (1996), Biosci. Biotechnol. Biochem., 60, 128-130.
[Stevens 1998] Stevens, J.M.; Hornby, J.A.T.; Armstrong, R.N.; Dirr, H.W. Class sigma glutathione transferase unfolds via a dimeric and a monomeric intermediate: Impact of subunit interface on conformational stability in the superfamily (1998), Biochemistry, 37, 15534-15541.
[Doi 2004] Doi, A.M.; Pham, R.T.; Hughes, E.M.; Barber, D.S.; Gallagher, E.P. Molecular cloning and characterization of a glutathione S-transferase from largemouth bass (Micropterus salmoides) liver that is involved in the detoxification of 4-hydroxynonenal (2004), Biochem. Pharmacol., 67, 2129-2139.
[Novoa-Valinas 2004] Novoa-Valinas, M.C.; Perez-Lopez, M.; Melgar-Riol, M.J. Hepatic glutathione S-transferases from lamprey (Petromyzon marinus): purification and characterization (2004), Biochem. Syst. Ecol., 32, 169-178.
[Johnson 2003] Johnson, K.A.; Angelucci, F.; Bellelli, A.; Herve, M.; Fontaine, J.; Tsernoglou, D.; Capron, A.; Trottein, F.; Brunori, M. Crystal structure of the 28 kDa glutathione S-transferase from Schistosoma haematobium (2003), Biochemistry, 42, 10084-10094.
[Rauch 2004] Rauch, N.; Nauen, R. Characterization and molecular cloning of a glutathione S-transferase from the whitefly Bemisia tabaci (Hemiptera: Aleyrodidae) (2004), Insect Biochem. Mol. Biol., 34, 321-329.
[Pettersson 2005] Pettersson, E.U.; Ljunggren, E.L.; Morrison, D.A.; Mattsson, J.G. Functional analysis and localisation of a delta-class glutathione S-transferase from Sarcoptes scabiei (2005), Int. J. Parasitol., 35, 39-48.
[Piccolomini 1989] Piccolomini, R.; Di Ilio, C.; Aceto, A.; Allocati, N.; Faraone, A.; Cellini, L.; Ravagnan, G.; Federici, G. Glutathione transferase in bacteria: subunit composition and antigenic characterization (1989), J. Gen. Microbiol., 135, 3119-3125.
[Huang 2006] Huang, C.H.; Liew, L.M.; Mah, K.W.; Kuo, I.C.; Lee, B.W.; Chua, K.Y. Characterization of glutathione S-transferase from dust mite, Der p 8 and its immunoglobulin E cross-reactivity with cockroach glutathione S-transferase (2006), Clin. Exp. Allergy, 36, 369-376.
[Wojtkowiak 2007] Wojtkowiak, A.; Boczo?, K.; Wandurska-Nowak, E.; Derda, M. Evaluation of effects of albendazole on the kinetics of cytosolic glutathione transferase in skeletal muscles during experimental trichinellosis in mice (2007), Parasitol. Res., 100, 647-651.
[Cannady 2006] Cannady, E.A.; Chien, C.; Jones, T.M.; Borel, A.G. In vitro metabolism of the epoxide substructure of cryptophycins by cytosolic glutathione S-transferase: species differences and stereoselectivity (2006), Xenobiotica, 36, 659-670.
[Imaizumi 2011] Imaizumi, N.; Aniya, Y. The role of a membrane-bound glutathione transferase in the peroxynitrite-induced mitochondrial permeability transition pore: formation of a disulfide-linked protein complex (2011), Arch. Biochem. Biophys., 516, 160-172.
[Skopelitou 2012] Skopelitou, K.; Dhavala, P.; Papageorgiou, A.C.; Labrou, N.E. A glutathione transferase from Agrobacterium tumefaciens reveals a novel class of bacterial GST superfamily (2012), PLoS ONE, 7, e34263.
[Oztetik 2014] Oztetik, E.; Cakir, A. New food for an old mouth: new enzyme for an ancient archaea (2014), Enzyme Microb. Technol., 55, 58-64.
[Calmes 2015] Calmes, B.; Morel-Rouhier, M.; Bataille-Simoneau, N.; Gelhaye, E.; Guillemette, T.; Simoneau, P. Characterization of glutathione transferases involved in the pathogenicity of Alternaria brassicicola (2015), BMC Microbiol., 15, 123.
[Al-Madboly 2020] Al-Madboly, L.A.; Ali, S.M.; Fakharany, E.M.E.; Ragab, A.E.; Khedr, E.G.; Elokely, K.M. Stress-based production, and characterization of glutathione peroxidase and glutathione S-transferase enzymes from Lactobacillus plantarum (2020), Front. Bioeng. Biotechnol., 8, 78 .
[Di Matteo 2019] Di Matteo, A.; Federici, L.; Masulli, M.; Carletti, E.; Santorelli, D.; Cassidy, J.; Paradisi, F.; Di Ilio, C.; Allocati, N. Structural characterization of the Xi class glutathione transferase from the haloalkaliphilic archaeon Natrialba magadii (2019), Front. Microbiol., 10, 9-9 .
[Kontur 2019] Kontur, W.S.; Olmsted, C.N.; Yusko, L.M.; Niles, A.V.; Walters, K.A.; Beebe, E.T.; Vander Meulen, K.A.; Karlen, S.D.; Gall, D.L.; Noguera, D.R.; Donohue, T.J. A heterodimeric glutathione S-transferase that stereospecifically breaks lignins beta(R)-aryl ether bond reveals the diversity of bacterial beta-etherases (2019), J. Biol. Chem., 294, 1877-1890 .
[Dobritzsch 2020] Dobritzsch, D.; Grancharov, K.; Hermsen, C.; Krauss, G.J.; Schaumloeffel, D. Inhibitory effect of metals on animal and plant glutathione transferases (2020), J. Trace Elem. Med. Biol., 57, 48-56 .
[Shi 2020] Shi, C.; Wang, X.; Xiao, Z.; Wang, R.; Qiao, Y.; Kan, G. Cloning, characterization and expression analysis of glutathione S-transferase from the antarctic yeast Rhodotorula mucilaginosa AN5 (2020), Protein Expr. Purif., 167, 105518 .